Ortholog: ubiquinol-cytochrome c reductase complex assembly factor 4
KEGG ortholog K27339
Symbol: UQCC4

## Functional classification
  KEGG Orthology (KO) > Brite Hierarchies > Protein families: genetic information processing > Mitochondrial biogenesis
  Mitochondrial biogenesis > Mitochondrial quality control factors > Mitochondrial respiratory chain complex assembly factors > Complex-III assembly factors

## Genes in model organisms
  Homo sapiens (human): UQCC4
  Mus musculus (house mouse): Uqcc4
  Drosophila melanogaster (fruit fly): CG30373
  Rattus norvegicus (rat): Uqcc4
  Danio rerio (zebrafish): uqcc4

## References
  Liang C et al. Mitochondrial microproteins link metabolic cues to respiratory chain biogenesis. Cell Rep 40:111204 (2022) PMID:35977508
